1D-myo-inositol hexakisphosphate biosynthesis III (Spirodela polyrrhiza)

Organisms with evidence: Arabidopsis thaliana, Spirodela polyrhiza, Zea mays
Source: PlantCyc 17.0

Reactions in order:
1. D-glucopyranose 6-phosphate => 1D-myo-inositol 3-monophosphate (EC 5.5.1.4; MYO-INOSITOL-1-PHOSPHATE-SYNTHASE-RXN)
   enzyme: Ins(3)P1 synthase [Arabidopsis thaliana], encoded by AT2G22240
   enzyme: 1L-inositol 1-phosphate synthase [Lilium longiflorum], gene not recorded; inhibited by NADH (competitive), 2-deoxyglucose 6-phosphate (competitive); evidence: PMID 6736020. Note: The activity of the Lilium longifolium MIPS, Ins(3)P1 synthase was extracted and partially purified from mature pollen. This enzyme is homomultimeric (most likely homotrimeric) [PMID 6736020]. The enzyme has a broad pH optimum from 7.8 to 8.5, has an absolute requirement for NAD+, and appears to have no bound coenzyme [PMID 6736020]. The Km value for NAD+ is 2.4 μM.
   enzyme: inositol-1-phosphate synthase [Arabidopsis thaliana], encoded by AT4G39800
   enzyme: myo-inositol-3-monophosphate synthase [Zea mays], encoded by MIPS; evidence: PMID 15237968. Note: The activity of the Ins(3)P1 synthase (also known as MIPS or myo-inositol phosphate synthase) encoded by the Zea mays MIPS gene was detected in crude extracts of developing maize kernels. The activity of this protein is decreased in maize mutant lpa1-1, although it was shown that the MIPS gene sequence was the same as in wildtype maize. It was postulated that the mutation might affect gene expression regulation through modifications of the promoter region or in a regulatory element located elsewhere in the genome.
2. myo-inositol + ATP => H+ + 1D-myo-inositol 3-monophosphate + ADP (EC 2.7.1.64; MYO-INOSITOL-1-KINASE-RXN)
   enzyme: myo-inositol kinase [Zea mays], encoded by lpa3; evidence: PMID 15918884. Note: The activity of the myo-inositol kinase (MIK) encoded by the Zea mays lpa3 gene was assessed by heterologous expression in E.coli. The purified recombinant protein was shown, in vitro to catalyze the phosphorylation of myo-inositol into multiple myo-inositol monophosphates: Ins(1/3)P1, Ins(4/6)P1 and possibly Ins(5)P1. The maize mutant lpa3-1 seeds have reduced phytate content and accumulate myo-inositol but not myo-inositol phosphate intermediates.
3. 1D-myo-inositol 3-monophosphate + ATP => H+ + D-myo-inositol (3,4)-bisphosphate + ADP (RXN-7202)
   no enzyme is linked to this step in the database
   follows step 1
4. D-myo-inositol (3,4)-bisphosphate + ATP => H+ + D-myo-inositol (3,4,6)-trisphosphate + ADP (RXN-7203)
   no enzyme is linked to this step in the database
5. D-myo-inositol (3,4,6)-trisphosphate + ATP => H+ + D-myo-inositol (3,4,5,6)-tetrakisphosphate + ADP (RXN-7204)
   enzyme: indole-tetrakisphosphate 1-kinase [Arabidopsis thaliana], encoded by AT4G33770
   enzyme: inositol-tetrakisphosphate 1-kinase [Arabidopsis thaliana], encoded by AT2G43980
   enzyme: inositol tetrakisphosphate 1-kinase [Arabidopsis thaliana], encoded by AT4G08170; evidence: PMID 23595027
6. D-myo-inositol (3,4,5,6)-tetrakisphosphate + ATP <=> H+ + D-myo-inositol 1,3,4,5,6-pentakisphosphate + ADP (EC 2.7.1.134; 2.7.1.134-RXN)
   enzyme: inositol-tetrakisphosphate 1-kinase [Arabidopsis thaliana], encoded by AT4G33770
   enzyme: myo-inositol polyphosphate kinase [Zea mays], encoded by Ipk; evidence: PMID 12586875. Note: The activity of the myo-inositol polyphosphate kinase (ZmIpk) encoded by the Zea mays lpa2 gene was assessed by heterologous expression in E.coli. The purified recombinant protein was shown, in vitro, to catalyze the phosphorylation of Ins(1,3,4)P3, Ins(3,5,6)P3, Ins(3,4,5,6)P4 and Ins(1,2,5,6)P4. Although the protein is thought to possess a 1-kinase activity allowing the conversion of Ins(3,5,6)P3 and Ins(3,4,5,6)P4 into Ins(1,3,5,6)P4 and Ins(1,3,4,5,6)P5, respectively, the postulate remains to be confirmed by enantiomeric studies.
   enzyme: inositol-tetrakisphosphate 1-kinase [Arabidopsis thaliana], encoded by AT4G08170; evidence: PMID 23595027
7. ATP + D-myo-inositol 1,3,4,5,6-pentakisphosphate => ADP + phytate + H+ (EC 2.7.1.158; RXN-7163)
   enzyme: polyphosphate 2-kinase [Arabidopsis thaliana], encoded by IPK1 (AT5G42810); evidence: PMID 16107538. Note: The Arabidopsis thaliana gene IPK1 encodes a protein with inositol polyphosphate 2-kinase activity. AtIpk1 was recombinantly expressed in E.coli and purified to test its substrate specificity. In the Arabidopsis thaliana atipk1-1 mutants containing a T-DNA insertion in the IPK1 gene, seed phytate (InsP6) levels are reduced by 83% of that of wild-type Arabidopsis plants. Interestingly, the levels of InsP6 precursors (InsP4 and InsP5) increased significantly leading to the production of a total amount of IPs similar to that of wild-type.
   enzyme: Ins(1,3,4,5,6)P5 2-kinase [Glycine max], gene not recorded; inhibited by potassium chloride, Ca2+; evidence: PMID 7961779. Note: This enzyme catalyzes the preferential conversion of Ins(1,3,4,5,6)P5 to InsP6 but can also utilize Ins(1,4,5,6)P4 as substrate. Mg2+ was shown to be essential yielding maximum activity at 4 mM. KCl acts as a strong inhibitor at 200 mM, although preliminary experiments showed that 50 mM gave optimal activity. This enzyme was purified from extracts of immature soybean seeds.

Genes (9): AT2G22240, AT4G39800, MIPS, lpa3, AT4G33770, AT2G43980, AT4G08170, Ipk, IPK1

Identifier: PWY-4661
Pathway class: Phytate Biosynthesis
Expected taxonomic range: Viridiplantae
References: PMID 15918884, 12586875, 15237968, 14568069, 2198472, 8660287, 8660286, 16107538, 15700415

Summary:
General Information: Phytate (phytic acid) is the most abundant myo-inositol phosphate (hexakisphosphate) in plant cells. Phytate serves as a storage form of myo-inositol, phosphate and mineral nutrients for utilization during seed germination and seedling growth. It is deposited within single-membrane storage organelles referred to as protein bodies and is usually present as mixed complexes with minerals (K+, Mg2+, Ca2+, Fe2+, Zn2+) known as phytin [PMID 11590064, 8744268]. Up to 80% of the total seed phosphorus is stored in phytin [PMID 15700415]. Although phytate is found in large quantities in seeds, it is also present in other plant tissues and organs such as pollen, roots, tuber and turions (for review see [PMID 14568069]). The potential of phytate to form very stable complexes with mineral and proteins confers upon this molecule its notorious antinutritional properties. Humans and monogastric animals lack the hydrolytic phytases in their digestive tract. Therefore, the high concentrations of phytate in food grains and its ability to chelate mineral cations compromise mineral absorption. Undigested phytate in animal waste also contributes to eutrophication and environmental phosphorus pollution [PMID 11590064, 11906835]. Currently, little is known of the biosynthesis of phytate. There appears to be several routes of synthesis: a lipid-dependent route which uses Ins(1,4,5)P3 produced from phosphatidylinositol 4,5-biphosphate hydrolysis by phospholipase C, and a lipid-independent route relying on the phosphorylation of myo-inositol or Ins(3)P. This Pathway in Plants: To date the biosynthesis of phytate following this pathway has only been fully reported in the aquatic monocotyledonous plant Spirodela polyrhiza [PMID 8660287] and differs from that reported in the slime mould Dictyostelium discoideum (which goes via Ins(3,4,5)P3 instead of Ins(3,4,6)P3 in this pathway). The sequence of conversions from Ins(3)P1 to phytate has been evidenced by feeding radiolabeled inositol phosphates to Spirodela polyrhiza. No enzymes are available for this organism. Several enzymes have been characterized in maize where this pathway is likely to occur [PMID 15237968, 12586875, 15918884]. Ins(3)P1 can be obtained from two different routes: the conversion of glucose-6-phosphate or myo-inositol. The first reaction is performed by an Ins(3)P1 synthase (MIPS) [PMID 15237968]. The second reaction is catalyzed by a myo-inositol kinase [PMID 15918884]. The enzymes allowing the conversion of Ins(3)P1 to phytate in this pathway have not been characterized in great detail as yet. However a myo-inositol polyphosphate kinase has been detected in maize which phosphorylates Ins(3,4,5,6)P4. Unfortunately, the exact nature of the kinase activity of this enzyme is not yet know as the reaction product have not been characterized [PMID 12586875].
